Pathway figure: Targeting PD-1/PD-L1 pathway in myelodysplastic syndromes and acute myeloid leukemia
Paper: Targeting PD-1/PD-L1 pathway in myelodysplastic syndromes and acute myeloid leukemia. Xingcheng Yang, et al. Exp Hematol Oncol. 2022;11:11. PMC8889667, F2
Possible Homo sapiens genes, matched automatically to the figure's text: CCND2, CD200, TLR2, TLR4, MUC1, TP53
Possible Mus musculus genes, matched automatically to the figure's text: Ccnd2, Cd200, Tlr2, Muc1

Caption: Function of dysregulated PD-1/PD-L1 pathway in AML. Upon exposure to IFN-γ and TNF-α, PD-L1 levels are increased in MDS blasts via MEK and pSTAT1/pSTAT3 activation. Similar to MDS blasts, TP53 mutation also plays important roles in PD-L1 upregulation via MYC upregulation and miR-34a downregulation, thus regulating PD-L1 levels at a post-transcriptional level. In addition, miR-34a and miR200c are regulated by DICER, cJUN and MUC1. Furthermore, PD-L1+ AML blast-mediated pathogenesis occurs through PD-1/PD-L1 signaling, by the following mechanisms: ① blasts expressing PD-L1 confer proliferative advantages, including enhanced cell glycolysis and higher levels of Cyclin D2, via activation of pJNK, resulting in more active growth; ② the interaction of CD200 on AML blasts with CD200R on effectors leads to the upregulation of PD-1, which is also regulated by increased Bmilp-1, promoting the inaction of these effector T cells; ③ the binding of PD-L1 on AML blasts with PD-1 on effector T cells suppress activation of these effector T cells, and promote conversion of Tregs from conventional CD4+ T cells, which triggers the secretion of IL-35 and upregulates PD-L1 on AML blasts via pAkt activation
